L-glutamate metabolism

Organism: Pseudomonas aeruginosa PAO1
Source: PAMDB

Proteins
probable ATP-binding component of ABC transporter (PA2350)

Metabolites
Adenosine diphosphate; Phosphate; L-Aspartic acid; Carbon dioxide; Oxoglutaric acid; Water; NADP; NADPH; Oxalacetic acid; Succinic acid; Ammonium; Ammonia; Hydrogen Ion; Adenosine triphosphate; Sodium; L-Glutamine; 4-(Glutamylamino) butanoate; Fumaric acid; L-Glutamic acid